S-Glutathione-thiohydroximate
KEGG compound C23234

Pathways:
Glucosinolate biosynthesis (map00966)
